Pathway: L-phenylalanine degradation
Organism: Pseudomonas aeruginosa (strain UCBPP-PA14)

Class: Amino-acid degradation

Sub-pathway: acetoacetate and fumarate from L-phenylalanine
Step 4 of 6: Homogentisate 1,2-dioxygenase, gene hmgA (PA14_38510), UniProt Q02LF6, EC 1.13.11.5
  homogentisate + O2 = 4-maleylacetoacetate + H(+) [RHEA:15449]
  Cofactors: Fe cation
  Function: Involved in the catabolism of homogentisate (2,5-dihydroxyphenylacetate or 2,5-OH-PhAc), a central intermediate in the degradation of phenylalanine and tyrosine. Catalyzes the oxidative ring cleavage of the aromatic ring of homogentisate to yield maleylacetoacetate.
  Evidence for the pathway: by sequence model
